Drug: Aprotinin (USP/INN)
KEGG drug D02971
Also called: Trasylol (TN)

Properties:
- Formula: C284H532N84O79S7
- Exact mass: 6607.8239
- Mol weight: 6612.25
- Type: Peptide
- Sequence: Arg Pro Asp Phe Cys Leu Glu Pro Pro Tyr Thr Gly Pro Cys Lys Ala Arg Ile Ile Arg Tyr Phe Tyr Asn Ala Lys Ala Gly Leu Cys Gln Thr Phe Val Tyr Gly Gly Cys Arg Ala Lys Arg Asn Asn Phe Lys Ser Ala Glu Asp Cys Met Arg Thr Cys Gly Gly Ala (Disulfide bridge: 5-55, 14-38, 30-51)

Efficacy:
- Antifibrinolytic, Serine protease inhibitor

Interactions:
- Drug interaction

Class:
- Blood modifier agent
- DG02016  Hemostatics
- DG02012  Antifibrinolytic

Classification:
- Anatomical Therapeutic Chemical (ATC) classification > B BLOOD AND BLOOD FORMING ORGANS > B02 ANTIHEMORRHAGICS > B02A ANTIFIBRINOLYTICS > B02AB Proteinase inhibitors > B02AB01 Aprotinin
- Drug groups > Blood modifier agent > DG02016  Hemostatics > DG02012  Antifibrinolytic

Comment:
- ATC code: B02AB01
- Product (mixture): D08812<JP>

Cross-references:
- CAS: 9087-70-1
- PubChem: 17397128
- J-GLOBAL: J259.412I
